Relations of Homo sapiens AHCYL1 in HumanCyc, through Pathway Commons
Pathway Commons derived these pairs by rule from the database's reactions. Any PMIDs belong to those reactions, and may not test the pair.

AHCYL1 catalyses a step that follows the step catalysed by ALKBH8 [PMID 20123966]; ASMT [PMID 20688166]; CARM1 [PMID 17218272]; CMTR1 [PMID 20713356]; CMTR2 [PMID 21310715]; COMT [PMID 6693904, 7082642, 7703232, 17880176]; COQ3 [PMID 10777520]; COQ5; DIMT1; DNMT1; DNMT3A; DNMT3B; EMG1; GAMT [PMID 8651275]; GNMT; HNMT [PMID 8145732]; ICMT; INMT [PMID 2897456, 10552930]; LCMT2; METTL1; METTL14; METTL3; N6AMT1 [PMID 21193388]; NNMT; NSUN2 [PMID 17071714].
AHCYL1 catalyses a step that follows the step catalysed by NTMT1 [PMID 20481588]; PCMT1; PEMT; PNMT [PMID 11900856, 13863458]; PRMT1 [PMID 9545638]; PRMT2 [PMID 19405910]; PRMT3 [PMID 17439947]; PRMT5 [PMID 11152681]; PRMT6 [PMID 11724789]; PRMT7 [PMID 15044439]; PRMT8 [PMID 17925405]; PRMT9 [PMID 25737013]; RNMT [PMID 10347220]; TFB1M; TFB2M; TOMT; TPMT [PMID 8316220]; TRDMT1 [PMID 16424344]; TRMT1; TRMT112 [PMID 20123966, 21193388]; TRMT2A; TRMT2B; TRMT44; TRMT5; TRMT61A.
AHCYL1 catalyses a step that follows the step catalysed by TRMT61B; TYW3; WDR4.
AHCYL1 catalyses a step that precedes the step catalysed by ADA [PMID 6947796, 12381379]; ADK [PMID 970863].